Regulated entity: LGALS1
Type: protein
Organism: Homo sapiens
Identifier: P09382
Protein name: Galectin-1

Curated causal relations that act on it:
- PTTG1 (Securin) increases the expression of LGALS1 by transcriptional regulation (indirect).
  Evidence (PMID 19351864; Homo sapiens, esophageal squamous cell carcinoma cell line): PTTG induced S100A4 and galectin-1 mRNA and protein expression as assessed by Western blot and reverse transcription-PCR.